Ubiquinone-8 (cpd15560) in ModelSEED biochemistry

formula C49H74O4, charge 0, mass 726.0; SMILES COC1=C(OC)C(=O)C(C/C=C(\C)CC/C=C(\C)CC/C=C(\C)CC/C=C(\C)CC/C=C(\C)CC/C=C(\C)CC/C=C(\C)CCC=C(C)C)=C(C)C1=O; InChIKey ICFIZJQGJAJRSU-SGHXUWJISA-N

Synonyms: 2,3-dimethoxy-5-methyl-6-[(2E,6E,10E,14E,18E,22E,26E)-3,7,11,15,19,23,27,31-octamethyldotriaconta-2,6,10,14,18,22,26,30-octaen-1-yl]-1,4-benzoquinone; COQ8; Coenzyme Q8; Coenzyme-Q8; UQ8; Ubiquinone 8; coenzyme-Q8; ubiquinone(8)

KEGG C17569; MetaCyc UBIQUINONE-8; ChEBI 61683; BiGG q8, q8h2

Formed in:
- 0.5 O2 [inside] + 2 H+ [inside] + Ubiquinol-8 [inside] => H2O [inside] + 2 H+ [outside] + Ubiquinone-8 [inside] (rxn08288)
- H+ [inside] + Nitrate [inside] + Ubiquinol-8 [outside] <=> H2O [inside] + Nitrite [inside] + Ubiquinone-8 [outside] (rxn09000, EC 1.7.99.4)
- H+ [outside] + Nitrate [inside] + Ubiquinol-8 [inside] <=> H2O [inside] + Nitrite [inside] + Ubiquinone-8 [inside] (rxn09001, EC 1.7.99.4)
- H+ [inside] + Nitrite [inside] + 3 Ubiquinol-8 [outside] <=> 2 H2O [inside] + NH3 [inside] + 3 Ubiquinone-8 [outside] (rxn09018)
- 2 O2 + Ubiquinol-8 <=> 2 H+ + 2 O2- + Ubiquinone-8 (rxn09219)
- 0.5 O2 [inside] + 2.5 H+ [inside] + Ubiquinol-8 [inside] => H2O [inside] + 2.5 H+ [outside] + Ubiquinone-8 [inside] (rxn10113)
- S-Adenosyl-L-methionine + 2-Octaprenyl-3-methyl-5-hydroxy-6-methoxy-1,4-benzoquinone <=> S-Adenosyl-homocysteine + H+ + Ubiquinone-8 (rxn11946, EC 2.1.1.64)
- O2 [inside] + 4 H+ [inside] + 2 Ubiquinol-8 [inside] => 2 H2O [inside] + 4 H+ [outside] + 2 Ubiquinone-8 [inside] (rxn12494, EC 1.10.3.-)
- H+ + Nitrate + Ubiquinol-8 <=> H2O + Nitrite + Ubiquinone-8 (rxn12498, EC 1.7.5.1, 1.7.99.4)
- 2 Cytochrome c3+ + Ubiquinol-8 <=> 2 Cytochrome c2+ + Ubiquinone-8 (rxn12750, EC 1.10.2.2)
- H+ + Nitrite + 3 Ubiquinol-8 <=> 2 H2O + NH3 + 3 Ubiquinone-8 (rxn13647)
- 4 H+ [inside] + 2 Cytochrome c3+ [inside] + Ubiquinol-8 [inside] <=> 4 H+ [outside] + 2 Cytochrome c2+ [inside] + Ubiquinone-8 [inside] (rxn13689, EC 1.10.2.2)
- H+ [inside] + (CH3)3NO [inside] + Ubiquinol-8 [outside] => H2O [inside] + (CH3)3N [inside] + Ubiquinone-8 [outside] (rxn13748)
- Ubiquinol-8 [inside] + Cytochrome-C-ox [inside] <=> 2 H+ [outside] + Ubiquinone-8 [inside] + Cytochrome-C-red [inside] (rxn14412)
- Ubiquinol-8 [inside] + Cytochrome-bd-ox [inside] <=> 2 H+ [outside] + Ubiquinone-8 [inside] + Cytochrome-bd-red [inside] (rxn14418)
- Ubiquinol-8 [inside] + Cytochrome-bo-ox [inside] <=> 2 H+ [outside] + Ubiquinone-8 [inside] + Cytochrome-bo-red [inside] (rxn14421)
- Ubiquinol-8 [inside] + Cytochrome-cbb-ox [inside] <=> 2 H+ [outside] + Ubiquinone-8 [inside] + Cytochrome-cbb-red [inside] (rxn14425)
- Ubiquinol-8 + Acceptor <=> Ubiquinone-8 + Donor-H2 (rxn25512)
- 0.5 O2 [inside] + 4 H+ [inside] + Ubiquinol-8 [inside] => H2O [inside] + 4 H+ [outside] + Ubiquinone-8 [inside] (rxn30002)
- Trithionate [inside] + Ubiquinol-8 [outside] <=> Sulfite [inside] + H2S2O3 [inside] + Ubiquinone-8 [outside] (rxn30532)
- Tetrathionate [inside] + Ubiquinol-8 [outside] <=> 2 H2S2O3 [inside] + Ubiquinone-8 [outside] (rxn30534)
- Ubiquinone-8 [inside] <=> Ubiquinone-8 [outside] (rxn32949)
- 1.5 H+ [outside] + 2 Cytochrome c3+ [outside] + Ubiquinol-8 [outside] <=> 1.5 H+ [inside] + 2 Cytochrome c2+ [outside] + Ubiquinone-8 [outside] (rxn34206)
- 2 H+ [outside] + 2 Cytochrome c3+ [outside] + Ubiquinol-8 [outside] <=> 2 H+ [inside] + 2 Cytochrome c2+ [outside] + Ubiquinone-8 [outside] (rxn35348)
- O2 + Methane + Ubiquinol-8 => H2O + Methanol + Ubiquinone-8 (rxn37117, EC 1.14.18.3)
- O2 + 2 Ubiquinol-8 => 2 H2O + 2 Ubiquinone-8 (rxn37154, EC 1.10.3.11)
- 2 Cytochromes-C-Oxidized + ubiquinol(8) <=> 2 H+ + Ubiquinone-8 + 2 Cytochromes-C-Reduced (rxn37580, EC 1.10.2.2)
- Oxidized-Ferroproteins + ubiquinol(8) <=> 2 H+ + Ubiquinone-8 + Reduced-Ferroproteins (rxn37630, EC 1.-.-.-)
- Ubiquinol-8 + 2 Cytochromes-C-Oxidized <=> 2 H+ + Ubiquinone-8 + 2 Cytochromes-C-Reduced (rxn37650, EC 1.10.2.2)
- Ubiquinol-8 + Oxidized-Ferroproteins <=> 2 H+ + Ubiquinone-8 + Reduced-Ferroproteins (rxn37784)
- O2 + NH3 + Ubiquinol-8 => H2O + H+ + Hydroxylamine + Ubiquinone-8 (rxn48588)
- H+ [inside] + Nitrate [outside] + Ubiquinol-8 [inside] <=> H2O [outside] + Nitrite [outside] + Ubiquinone-8 [inside] (rxn49861)
- 3 H+ [inside] + Nitrate [inside] + Ubiquinol-8 [inside] <=> H2O [inside] + 2 H+ [outside] + Nitrite [inside] + Ubiquinone-8 [inside] (rxn49867)
- 2 H+ [outside] + Nitrite [outside] + 3 Ubiquinol-8 [inside] <=> 2 H2O [outside] + NH3 [outside] + H+ [inside] + 3 Ubiquinone-8 [inside] (rxn49869)
Consumed in:
- L-Aspartate + Ubiquinone-8 => Iminoaspartate + Ubiquinol-8 (rxn08166)
- S-Dihydroorotate + Ubiquinone-8 => Orotate + Ubiquinol-8 (rxn08335, EC 1.3.3.1, 1.3.5.2)
- 2 H+ [inside] + periplasmic protein disulfide isomerase I (reduced) [outside] + Ubiquinone-8 [inside] <=> periplasmic protein disulfide isomerase I (oxidized) [outside] + Ubiquinol-8 [inside] (rxn08366)
- Formate [outside] + 2 H+ [inside] + Ubiquinone-8 [inside] => CO2 [inside] + H+ [outside] + Ubiquinol-8 [inside] (rxn08465, EC 1.2.2.1)
- Glycerol-3-phosphate + Ubiquinone-8 => Glycerone-phosphate + Ubiquinol-8 (rxn08556, EC 1.1.5.3, 1.1.99.5)
- H2O [inside] + D-Glucose [inside] + Ubiquinone-8 [outside] => H+ [inside] + GLCN [inside] + Ubiquinol-8 [outside] (rxn08608)
- Glycolate + Ubiquinone-8 => Glyoxalate + Ubiquinol-8 (rxn08655)
- 2 H+ [inside] + H2 [inside] + Ubiquinone-8 [inside] => 2 H+ [outside] + Ubiquinol-8 [inside] (rxn08734, EC 1.18.99.1)
- D-Lactate + Ubiquinone-8 => Pyruvate + Ubiquinol-8 (rxn08783, EC 1.1.-.-, 1.1.2.4)
- L-Lactate + Ubiquinone-8 => Pyruvate + Ubiquinol-8 (rxn08792, EC 1.1.2.3)
- L-Malate + Ubiquinone-8 => Oxaloacetate + Ubiquinol-8 (rxn08900, EC 1.1.5.4, 1.1.99.16)
- NADH [inside] + 4 H+ [inside] + Ubiquinone-8 [inside] => NAD [inside] + 3 H+ [outside] + Ubiquinol-8 [inside] (rxn08972, EC 1.6.5.3)
- NADH + H+ + Ubiquinone-8 => NAD + Ubiquinol-8 (rxn08975, EC 1.6.5.2, 1.6.5.3)
- NADPH + H+ + Ubiquinone-8 => NADP + Ubiquinol-8 (rxn08977, EC 1.6.5.2, 1.6.99.6)
- H2O + Pyruvate + Ubiquinone-8 => CO2 + Acetate + Ubiquinol-8 (rxn09167, EC 1.2.2.2, 1.2.5.1)
- Succinate + Ubiquinone-8 => Fumarate + Ubiquinol-8 (rxn09272, EC 1.3.5.1, 1.3.99.1)
- Formate [inside] + 3 H+ [inside] + Ubiquinone-8 [inside] => CO2 [inside] + 2 H+ [outside] + Ubiquinol-8 [inside] (rxn10114, EC 1.2.2.1)
- NADH [inside] + 4.5 H+ [inside] + Ubiquinone-8 [inside] => NAD [inside] + 3.5 H+ [outside] + Ubiquinol-8 [inside] (rxn10122, EC 1.6.5.3)
- FADH2 + Ubiquinone-8 => FAD + Ubiquinol-8 (rxn10126)
- 0.07 NAD + 0.07 NADP + 0.08 CoA + 0.07 FAD + 0.08 Pyridoxal phosphate + 0.08 S-Adenosyl-L-methionine + 0.08 Heme + 0.07 FMN + 0.08 TPP + 0.08 Tetrahydrofolate + 0.08 Siroheme + 0.08 Bactoprenyl diphosphate + 0.08 Ubiquinone-8 <=> 0.61 generic cofactor molecule (mass) (rxn12496)
- Ubiquinone-8 + tricarballylate => cis-Aconitate + Ubiquinol-8 (rxn12500)
- Formate [outside] + H+ [outside] + Ubiquinone-8 [inside] => CO2 [inside] + Ubiquinol-8 [inside] (rxn13639, EC 1.2.2.1)
- 6 H2O + ATP + 6 NAD + 7 CoA + Myristic acid + 6 Ubiquinone-8 => 6 NADH + PPi + AMP + 7 Acetyl-CoA + 6 H+ + 6 Ubiquinol-8 (rxn13697)
- 7 H2O + ATP + 7 NAD + 8 CoA + Palmitate + 7 Ubiquinone-8 => 7 NADH + PPi + AMP + 8 Acetyl-CoA + 7 H+ + 7 Ubiquinol-8 (rxn13698)
- 8 H2O + ATP + 8 NAD + 9 CoA + ocdca + 8 Ubiquinone-8 => 8 NADH + PPi + AMP + 9 Acetyl-CoA + 8 H+ + 8 Ubiquinol-8 (rxn13699)
- NADH [inside] + 5 H+ [inside] + Ubiquinone-8 [inside] => NAD [inside] + 4 H+ [outside] + Ubiquinol-8 [inside] (rxn13726, EC 1.6.5.3)
- L-Proline + Ubiquinone-8 => H+ + 1-Pyrroline-5-carboxylate + Ubiquinol-8 (rxn13741, EC 1.5.1.2)
- NADH [inside] + H+ [inside] + 2 Na+ [inside] + Ubiquinone-8 [inside] => NAD [inside] + 2 Na+ [outside] + Ubiquinol-8 [inside] (rxn13753)
- 10 NADH [inside] + 45 H+ [inside] + 10 Ubiquinone-8 [inside] => 10 NAD [inside] + 35 H+ [outside] + 10 Ubiquinol-8 [inside] (rxn13927)
- 2 H+ + 2 e- + Ubiquinone-8 <=> Ubiquinol-8 (rxn26308)
- H2O + Pyruvate + Ubiquinone-8 <=> CO2 + Acetate + ubiquinol(8) (rxn28122, EC 1.2.2.2)
- Formate [inside] + 2 H+ [outside] + Ubiquinone-8 [outside] => CO2 [inside] + H+ [inside] + Ubiquinol-8 [outside] (rxn30480)
- Ubiquinone-8 + DL-Glyceryl 1-phosphate => Glycerone-phosphate + Ubiquinol-8 (rxn30682)
- 2 H+ + Ubiquinone-8 + Electron transfer flavoprotein reduced <=> Ubiquinol-8 + Electron transfer flavoprotein oxidized (rxn34658)
- Quinate + Ubiquinone-8 => 5-Dehydroquinate + Ubiquinol-8 (rxn35596, EC 1.1.5.8)
- H+ + Reduced nicotinamide riboside + Ubiquinone-8 => N-Ribosylnicotinamide + Ubiquinol-8 (rxn35612, EC 1.10.99.2)
- H2O + Phenylacetyl-CoA + 2 Ubiquinone-8 => Phenylglyoxylyl-CoA + 2 Ubiquinol-8 (rxn35639, EC 1.17.5.1)
- 2 H2S2O3 + Ubiquinone-8 <=> Tetrathionate + Ubiquinol-8 (rxn35655, EC 1.8.5.2)
- H2O + D-Alanine + Ubiquinone-8 => NH3 + Pyruvate + Ubiquinol-8 (rxn36673, EC 1.4.5.-)
- beta-D-Glucose + Ubiquinone-8 => Gluconolactone + Ubiquinol-8 (rxn36726, EC 1.1.5.2)
- Ethanol + Ubiquinone-8 => Acetaldehyde + Ubiquinol-8 (rxn37034, EC 1.1.5.5)
- D-Proline + Ubiquinone-8 => H+ + 1-Pyrroline-2-carboxylate + Ubiquinol-8 (rxn37041, EC 1.4.5.-)
- Formate + H+ + Ubiquinone-8 => CO2 + Ubiquinol-8 (rxn37050, EC 1.1.5.6)
- 9,9'-Di-cis-zeta-carotene + Ubiquinone-8 => Ubiquinol-8 + 7,9,9'-tricis-Neurosporene (rxn37055)
- Ubiquinone-8 + 7,9,9'-tricis-Neurosporene => 7,9,7',9'-Tetra-cis-lycopene + Ubiquinol-8 (rxn37060)
- H2O + Caffeine + Ubiquinone-8 => 1,3,7-Trimethyluric acid + Ubiquinol-8 (rxn37082, EC 1.17.5.2)
- 9,9'-Di-cis-zeta-carotene + 2 Ubiquinone-8 => 7,9,7',9'-Tetra-cis-lycopene + 2 Ubiquinol-8 (rxn37130, EC 1.3.5.6)
- Shikimate + Ubiquinone-8 => 3-Dehydroshikimate + Ubiquinol-8 (rxn37551, EC 1.1.5.8)
- NADH [inside] + H+ [inside] + Na+ [inside] + Ubiquinone-8 [inside] => NAD [inside] + Na+ [outside] + Ubiquinol-8 [inside] (rxn37569, EC 1.6.5.8)
- S-Dihydroorotate + Ubiquinone-8 <=> Orotate + ubiquinol(8) (rxn37588, EC 1.3.5.2)
- D-Lactate + Ubiquinone-8 <=> Pyruvate + ubiquinol(8) (rxn37594, EC 1.1.-.-)
- L-Malate + Ubiquinone-8 <=> Oxaloacetate + ubiquinol(8) (rxn37603, EC 1.1.5.4)
- NADH + H+ + Ubiquinone-8 <=> NAD + ubiquinol(8) (rxn37604, EC 1.6.5.3)
- 9,9'-Di-cis-zeta-carotene + Ubiquinone-8 <=> 7,9,9'-tricis-Neurosporene + ubiquinol(8) (rxn37618, EC 1.3.5.6)
- Ubiquinone-8 + 7,9,9'-tricis-Neurosporene <=> 7,9,7',9'-Tetra-cis-lycopene + ubiquinol(8) (rxn37620, EC 1.3.5.6)
- Glycerol-3-phosphate + Ubiquinone-8 <=> Glycerone-phosphate + ubiquinol(8) (rxn37634, EC 1.1.5.3)
- Succinate + Ubiquinone-8 <=> Fumarate + ubiquinol(8) (rxn37641, EC 1.3.5.1)
- L-Lactate + Ubiquinone-8 <=> Pyruvate + ubiquinol(8) (rxn38847)
- beta-D-Glucose + Ubiquinone-8 <=> Gluconolactone + ubiquinol(8) (rxn38878, EC 1.1.5.2)
- 2 H+ + Ubiquinone-8 => Ubiquinol-8 (rxn38983)
- 2 H+ + Ubiquinone-8 <=> ubiquinol(8) (rxn38987)
- 2 NADH + Ubiquinone-8 => 2 NAD + Ubiquinol-8 (rxn39006, EC 1.6.99.5)
- 2 H+ [inside] + H2 [outside] + Ubiquinone-8 [inside] => 2 H+ [outside] + Ubiquinol-8 [inside] (rxn48587)
- H2O + Hydroxylamine + Ubiquinone-8 + Cytochrome-aa-ox <=> 2 H+ + Nitrite + Ubiquinol-8 + Cytochrome-aa-red (rxn48589)
- Formate [outside] + 2 H+ [inside] + Ubiquinone-8 [inside] => CO2 [outside] + H+ [outside] + Ubiquinol-8 [inside] (rxn49856)
- 2 H+ [inside] + 2 e- [outside] + Ubiquinone-8 [outside] <=> Ubiquinol-8 [outside] (rxn59190)